Regulog: ykoK - Lactobacillaceae
Species: Lactobacillaceae
Database: RegPrecise 3
Biological process: Magnesium homeostasis
Effector: Magnesium ion, (Mg2+)
Regulator family: RF00380
Regulator type: RNA regulatory element
Genomes: Lactobacillus plantarum WCFS1 (3 genes); Lactobacillus johnsonii NCC 533 (2 genes); Lactobacillus acidophilus NCFM (1 genes); Lactobacillus sakei subsp. sakei 23K (1 genes); Lactobacillus delbrueckii subsp. bulgaricus ATCC BAA-365 (1 genes); Lactobacillus brevis ATCC 367 (4 genes); Lactobacillus helveticus DPC 4571 (2 genes); Lactobacillus rhamnosus GG (1 genes)

Regulated gene orthologs, most conserved first:
- mgtB (Mg(2+) transport ATPase, P-type 2): 4 of 8 genomes (LJ1155, LBA0212, LBUL_0296, lhv_0360)
- lp_2077 (ABC-type anion transport system, duplicated permease component): 2 of 8 genomes (lp_2077, LVIS_2157)
- lp_2076 (ABC-type nitrate/sulfonate/bicarbonate transport system, ATPase component): 2 of 8 genomes (lp_2076, LVIS_2155)
- lp_2075 (Cell envelope-associated transcriptional attenuator LytR-CpsA-Psr, subfamily F2 (as in PMID19099556)): 2 of 8 genomes (lp_2075, LVIS_2154)
- COG0474 (Na+/K+ ATPase alpha subunit): 2 of 8 genomes (LSA1086, LGG_01319)
